Rickettsia species lack the capability for de novo folate biosynthesis
Wholly Rickettsia! Reconstructed Metabolic Profile of the Quintessential Bacterial Parasite of Eukaryotic Cells. Timothy P. Driscoll, et al. mBio. 2017 Sep-Oct;8(5):e00859-17. PMC5615194, FIG 4

Rickettsia species lack the capability for de novo folate biosynthesis. (A) Rickettsiae use GTP cyclohydrolase I (FolE) to convert host-acquired GTP (red) to DHN-P3, a precursor of both queuosine (purple) and folate (aquamarine) biosynthesis. The classical THF synthesis pathway (aquamarine arrows), wherein DHN-P3 is dephosphorylated and subsequently converted to HMDHP by dihydropteridin aldolase (FolB), is disintegrating from Rickettsia genomes (Ψ denotes pseudogenization in over 50% of genomes). In the FolB bypass proposed by Hunter et al. () (gray dashed arrows), DHN-P3 is directly converted to HMDHP or a structurally similar molecule via PTPS-III (black box). Our analysis instead suggests that this enzyme is QueD (black box), which performs the first committed step in queuosine biosynthesis (see the text for further details). The one-carbon pool by folate (orange arrows) illustrates the role of host-acquired THF and several intermediates in the essential one-carbon transfer reactions that yield pyrimidine deoxynucleoside triphosphates, N-formylmethionyl-tRNA, and Ser/Gly. “frC,” fol_rel_CADD domain-containing protein (TIGR04305). The gray circle represents a hole in the pathway for queuosine synthesis (see ). (B) Conservation of 18 genes involved in queuosine and THF biosynthesis and reactions within the one-carbon pool by folate. The complete distributions of these genes in 84 Rickettsia genomes reveals that no single Rickettsia species is capable of de novo folate biosynthesis, while the queuosine biosynthesis and one-carbon pool by folate pathways are highly conserved (see ).

Candidate Homo sapiens genes, from OCR of the figure and alias matching: WDTC1, GPR162, PTS, TCF23, PLP1
